Morphine degradation: steps and enzymes across species

Class: Alkaloid degradation. Curated in 1 organisms.

Members:
- Morphine 6-dehydrogenase (EC 1.1.1.218), 1 protein: morphine + NAD(+) = morphinone + NADH + H(+); morphine + NADP(+) = morphinone + NADPH + H(+)
